# gamma-Terpineol
KEGG compound C17518

## Properties
* Formula: C10H18O
* Exact mass: 154.1358
* Mol weight: 154.25

## Classification
* Lipids > PR  Prenol lipids > PR01 Isoprenoids > PR0102 C10 isoprenoids (monoterpenes) > PR010209 Menthane monoterpenoids

## Cross-references
* CAS: 586-81-2
* PubChem: 96023863
* KNApSAcK: C00010935
* NIKKAJI: J9.439K
